Organism: Escherichia coli K-12
Category: Metabolite Pathway / Signaling

Genes in the diagram
gcvA, gcvR, cycA, thrP, kbl, tdh

Compounds and other labels in the diagram
Acetyl-CoA; Glycine; L-2-Amino-3-oxobutanoic acid; L-Threonine; NAD; NADH; Promoter; Pyridoxal 5'-phosphate; terminator; Zinc (II) ion

Summary
The regulation of the kbl, tdh operon. The operon is activated by gcvA (Glycine cleavage system transcriptional activator) and inhibited when gcvR (Glycine cleavage system transcriptional repressor) also binds to the promoter. GcvA binds to the promoter providing the affinity or shape needed for crp to bind to the promoter. When gcvR also binds to the promoter, the conditions for crp to bind are no longer optimal and it cannot transcribe the operon. Glycine concentrations also play a role in whether the operon is inhibited or activated. High concentrations of glycine inhibit the operon, while low concentrations of glycine activate the operon. The products of this operon are two enzymes: kbl (2-amino-3-ketobutyrate coenzyme A ligase) and tdh (L-threonine 3-dehydrogenase). Both enzymes are used in a two step process to degrade threonine to glycine. Tdh is used in the first step to change threonine to (2S)-2-amino-3-oxobutanoate. Kbl is used in the second step to change (2S)-2-amino-3-oxobutanoate to glycine.

References
PMID 36697628, PMID 34341193, PMID 1346534, PMID 12101307, PMID 2647748, PMID 8041620, PMID 9278503, PMID 8188587, PMID 7704273, PMID 7610040, PMID 16738553

Pathway: Glycine metabolism: kbl, tdh (SMP0540553)